TET1 (tet oncogene 1)
Signalling relations curated in SPIKE. Organism: Homo sapiens.

- Upstream: MIR29A inhibits (-) TET1. quantitative RT-PCR [Garzon 2009, PMID 19850741]